Pathway figure: Model showing the function of bTRPV3 in the rumen
Paper: The TRPV3 channel of the bovine rumen: localization and functional characterization of a protein relevant for ruminal ammonia transport. Franziska Liebe, et al. Pflugers Arch. 2020;472(6):693-710. PMC7293678, F11
Automatic matches of the figure's words to Homo sapiens gene names (unchecked): SLC9C1

Caption: Model showing the function of bTRPV3 in the rumen. The ruminal epithelium is a multilayered, squamous epithelium of cells that are interconnected by gap junctions, thus forming a functional syncytium. a bTRPV3 (⓪) is a non-selective cation channel that can serve as a pathway for the uptake of nutrients such as Na+ and Ca2+, and contributes to the apical conductance for K+. Uptake of cations is stimulated by certain monoterpenoids such as menthol and thymol. Basolateral extrusion involves the sodium-potassium pump (ATP1A1,➀), basolateral K+ channels (➁), and sodium-calcium exchangers (➂). In the model, NH4+ is taken up by the same pathway as K+ (⓪,➁). Other TRP channels and exchangers may be involved (➃). b Within the ruminal lumen, large quantities of fermentational acids are produced, releasing protons that can partially be removed via efflux of NH4+ via bTRPV3 (⓪) and basolateral K+ channels (➁). In the liver, NH4+ is converted to non-toxic metabolites, mostly urea, but also some glutamine. Only glutamine can be utilized by mammalian enzymes for protein synthesis. Conversely, urea must be excreted. This can occur renally, resulting in nitrogen losses and environmental damage. Alternately, urea can be secreted into the rumen via urea transporters such as UT-B or aquaporin 3 (➄). After degradation by the microbiota within, NH3 is released and can be utilized by microbial enzymes for protein synthesis. NH3 also functions as a buffer, binding protons to form NH4+ that is again removed via bTRPV3 (⓪). This “nitrogen recycling” can reach 20 mol day−1 in cattle. c At physiological pH gradients across the apical membrane, NH4+ stimulates sodium transport via NHE (SLC9A3,➅) with apical recirculation of NH3 via an unknown pathway (➆). Electrogenic transport of NH4+ across the basolateral membrane continues (➁). Specific staining for bTRPV3 can also be found within the cytosol, possibly reflecting expression of bTRPV3 or its splice variant in intracellular membranes such as those of the ER (➇)
